Toximul MP8
Mus musculus, Comparative Toxicogenomics Database, MeSH C019116

Toximul MP8 results in increased expression of mRNA:
- Acox1, Cyp4a10, Cyp4a14, Ehhadh (PMID 17643967)

Toximul MP8 results in increased expression of protein:
- Acox1, Cyp4a10, Cyp4a14 (PMID 17643967)

Toximul MP8 results in increased activity of protein:
- Ppara (PMID 17643967)

Interactions in context:
- PPARA protein promotes the reaction [Toximul MP8 results in increased expression of ACOX1 mRNA] (PMID 17643967)
- PPARA protein promotes the reaction [Toximul MP8 results in increased expression of ACOX1 protein] (PMID 17643967)
- PPARA protein promotes the reaction [Toximul MP8 results in increased expression of CYP4A10 mRNA] (PMID 17643967)
- PPARA protein promotes the reaction [Toximul MP8 results in increased expression of CYP4A14 mRNA] (PMID 17643967)
- PPARA protein promotes the reaction [Toximul MP8 results in increased expression of EHHADH mRNA] (PMID 17643967)
- PPARA protein results in increased susceptibility to Toximul MP8 (PMID 17643967)
